# B2 bradykinin receptor (gene BDKRB2, UniProt P30411, HMDBP07471, locus 14q32.1-q32.2); also called B2R, BK-2 receptor

Organism: Homo sapiens
Location: Cell membrane; Multi-pass membrane protein
General function: Involved in G-protein coupled receptor protein signaling pathway
Specific function: Receptor for bradykinin. It is associated with G proteins that activate a phosphatidylinositol-calcium second messenger system
Domains: 7tm_1 (PF00001)

## Associated metabolites
Calcium; Bradykinin; Icatibant (PMID 14514033, 11752352)

## Gene Ontology
Component: integral to membrane; membrane part; intrinsic to membrane; cell part
Function: peptide receptor activity; peptide receptor activity, g-protein coupled; bradykinin receptor activity; receptor activity; signal transducer activity; molecular transducer activity
Process: signaling; signaling pathway; cell surface receptor linked signaling pathway; g-protein coupled receptor protein signaling pathway

## References
PMID 15489334, PMID 18672896, PMID 1314587, PMID 7916737, PMID 8394991, PMID 1329734, PMID 7835885, PMID 7779090, PMID 8652530